Benzo(a)pyrene
Poeciliopsis lucida, Comparative Toxicogenomics Database, MeSH D001564

Benzo(a)pyrene results in increased activity of protein:
- AHR (PMID 19539049)

Benzo(a)pyrene results in increased expression of protein:
- CYP1A1 (PMID 11979591)

Benzo(a)pyrene results in decreased activity of protein:
- HIF1A (PMID 19539049)

Interactions in context:
- ARNT2 protein inhibits the reaction [Oxygen deficiency inhibits the reaction [Benzo(a)pyrene results in increased activity of AHR protein]] (PMID 19539049)
- Oxygen deficiency inhibits the reaction [Benzo(a)pyrene results in increased activity of AHR protein] (PMID 19539049)
- Benzo(a)pyrene promotes the reaction [Clotrimazole affects the activity of CYP1A protein] (PMID 38122908)
- [Benzo(a)pyrene co-treated with Clotrimazole] results in increased expression of CYP3A mRNA (PMID 38122908)
- Benzo(a)pyrene inhibits the reaction [Oxygen deficiency results in increased activity of HIF1A protein] (PMID 19539049)
